# Nuclear pore complex

Organism: Rattus norvegicus
Source: CORUM
Purification: mass spectrometry studies of complexes; cosedimentation in solution
Reference: PMID 12196509

All trafficking of macromolecules between the cytoplasm and the nucleus occurs through nuclear pore complexes (NPCs), which are supramolecular assemblies at points of fusion between the inner and outer nuclear membranes. NPCs are composed of an eightfold symmetric spoke-ring complex, cytoplasmic fibers, and a nuclear basket. Since SEH1L from rat was not available in the UniProt database at the time of annotation, the orthologous human protein was used. In rat, the nuclear pore complex contains two different isoforms of NUPL1. Human isoform p45 has not yet been isolated.Isoforms of NUP98 are autoproteolytically cleaved to yield Nup98 and Nup96 or Nup98 only, respectively.

Subunits (28):
- Nup85 (nucleoporin 85): Nuclear pore complex protein Nup85
- Nup88 (nucleoporin 88): Nuclear pore complex protein Nup88
- Nup43 (nucleoporin 43): LOC683983 protein
- Nup93 (nucleoporin 93): Nuclear pore complex protein Nup93
- Nup37 (nucleoporin 37): Nucleoporin 37
- Sec13 (SEC13, nuclear pore and COPII component): Protein SEC13 homolog
- Tpr (translocated promoter region, nuclear basket protein): Nucleoprotein TPR
- Ranbp2 (RAN binding protein 2): RAN-binding protein 2
- Seh1l (SEH1-like nucleoporin): Nucleoporin SEH1
- Rae1 (ribonucleic acid export 1): mRNA export factor
- Nup155 (nucleoporin 155): Nuclear pore complex protein Nup155
- Nup205 (nucleoporin 205): Nucleoporin 205
- Nup107 (nucleoporin 107): Nuclear pore complex protein Nup107
- Nup54 (nucleoporin 54): Nuclear pore complex protein Nup54
- Nup58 (nucleoporin 58): Nucleoporin p58/p45
- Nup62 (nucleoporin 62): Nuclear pore glycoprotein p62
- Pom121 (POM121 transmembrane nucleoporin): Nuclear envelope pore membrane protein POM 121
- Nup133 (nucleoporin 133): Nucleoporin 133
- Nup188 (nucleoporin 188): Nup188 protein
- Nup35 (nucleoporin 35): Nucleoporin NUP53
- Aaas (aladin WD repeat nucleoporin): Achalasia, adrenocortical insufficiency, alacrimia (Allgrove, triple-A) (Predicted), isoform CRA_a
- Nup153 (nucleoporin 153): Nuclear pore complex protein Nup153
- Nup210 (nucleoporin 210): Nuclear pore membrane glycoprotein 210
- Nup160 (nucleoporin 160): Nucleoporin 160
- Nup50 (nucleoporin 50): Nuclear pore complex protein Nup50
- Nup214 (nucleoporin 214): Nucleoporin 214
- Nup42 (nucleoporin 42): Nucleoporin-like 2
- Nup98 (nucleoporin 98 and 96 precursor): Nuclear pore complex protein Nup98-Nup96

Functions: protein transport; protein transporter activity; RNA transport; RNA transmembrane transporter activity; transport; nuclear transport; nuclear envelope
